MNXR185702: reaction in the MetaNetX namespace

Reaction: CO2 (MNXM13) + indole-3-acetaldehyde (MNXM518) + NH4(+) (MNXM729302) + Acceptor (MNXM8975) + H2O (WATER) = a reduced two electron carrier (MNXM36) + O2 (MNXM735438) + L-tryptophan (MNXM741553)
Not balanced or not checked.
Compounds:
- CO2 (MNXM13; chebi:16526), CO2, charge 0, SMILES O=C=O
- indole-3-acetaldehyde (MNXM518; chebi:18086), C10H9NO, charge 0, SMILES O=CCC1=CNC2=C1C=CC=C2
- NH4(+) (MNXM729302; chebi:28938), H4N, charge 1, SMILES [H][N+]([H])([H])[H]
- Acceptor (MNXM8975; keggC:C00028)
- H2O (WATER; mnx:WATER), H2O, charge 0, SMILES [H]O[H]
- a reduced two electron carrier (MNXM36; metacycM:Donor-H2), H4*, charge 0, SMILES [H][*]([H])([H])[H]
- O2 (MNXM735438; chebi:15379), O2, charge 0, SMILES O=O
- L-tryptophan (MNXM741553; chebi:57912), C11H12N2O2, charge 0, SMILES [NH3+][C@@H](CC1=CNC2=C1C=CC=C2)C(=O)[O-]

The same reaction in each source database:
- ModelSEED rxn44398: O2 + L-Tryptophan + H+ + Donor-H2 = H2O + CO2 + NH3 + Indoleacetaldehyde + Acceptor
